# ADP deaminase
EC 3.5.4.7
Class: Hydrolases > Acting on carbon-nitrogen bonds, other than peptide bonds > In cyclic amidines
Systematic name: ADP aminohydrolase
Also called: adenosine diphosphate deaminase; adenosinepyrophosphate deaminase

Reaction:
* ADP + H2O = IDP + NH3

Reactions in KEGG:
* ADP + H2O <=> IDP + Ammonia (R00123)

Substrates:
* ADP; H2O

Products:
* IDP; NH3

History:
* EC 3.5.4.7 created 1961

References:
* Deutsch A and Nilsson R. On the dephosphorylation and deamination of adenosine triphosphate by actomyosin gel. Acta Chem Scand 8:1898-1906 (1954)
